Pathway figure: The solanesol biosynthetic pathway in plastids of higher plants
Paper: Solanesol Biosynthesis in Plants. Ning Yan, et al. Molecules. 2017 Apr;22(4):510. PMC6154334, F2

Caption: The solanesol biosynthetic pathway in plastids of higher plants. Enzymes involved in the solanesol biosynthetic pathway: DXS, 1-deoxy-d-xylulose 5-phosphate synthase; DXR, 1-deoxy-d-xylulose 5-phosphate reductoisomerase; IspD, 2-C-methyl-d-erythritol 4-phosphate cytidylyltransferase; IspE, 4-diphosphocytidyl-2-C-methyl-d-erythritol kinase; IspF, 2-C-methyl-d-erythritol 2,4-cyclodiphosphate synthase; IspG, 1-hydroxy-2-methyl-2-(E)-butenyl 4-diphosphate synthase; IspH, 1-hydroxy-2-methyl-2-(E)-butenyl 4-diphosphate reductase; IPI, isopentenyl diphosphate isomerase; GPS, geranyl diphosphate synthase; FPS, farnesyl diphosphate synthase; GGPPS, geranyl geranyl diphosphate synthase; SPS, solanesyl diphosphate synthase.
